lipid IVA biosynthesis (E. coli)

Organism: Escherichia coli K-12 MG1655
Source: EcoCyc 27.1

Reaction steps:
1. an (3R)-3-hydroxymyristoyl-[acp] + UDP-N-acetyl-α-D-glucosamine => UDP-3-O-[(3R)-3-hydroxymyristoyl]-N-acetyl-α-D-glucosamine + a holo-[acyl-carrier protein] (EC 2.3.1.129; UDPNACETYLGLUCOSAMACYLTRANS-RXN)
   enzyme: acyl-[acyl-carrier-protein]—UDP-N-acetylglucosamine O-acyltransferase, encoded by lpxA (b0181); inhibited by an ubiquinone + succinate [in] <=> an ubiquinol + fumarate [in]; Km UDP-N-acetyl-α-D-glucosamine 99 µM; evidence: experimental, PMID 8366124
2. UDP-3-O-[(3R)-3-hydroxymyristoyl]-N-acetyl-α-D-glucosamine + H2O => UDP-3-O-(3-hydroxymyristoyl)-α-D-glucosamine + acetate (EC 3.5.1.108; UDPACYLGLCNACDEACETYL-RXN)
   enzyme: UDP-3-O-acyl-N-acetylglucosamine deacetylase, encoded by lpxC (b0096); inhibited by dipicolinate, Zn2+, EDTA, N-ethylmaleimide; Km UDP-3-O-[(3R)-3-hydroxymyristoyl]-N-acetyl-α-D-glucosamine 2.1 µM; evidence: experimental, PMID 8530464, 10026271, 3288280
3. an (3R)-3-hydroxymyristoyl-[acp] + UDP-3-O-(3-hydroxymyristoyl)-α-D-glucosamine => UDP-2-N,3-O-bis[(3R)-3-hydroxytetradecanoyl]-α-D-glucosamine + a holo-[acyl-carrier protein] + H+ (EC 2.3.1.191; UDPHYDROXYMYRGLUCOSAMNACETYLTRANS-RXN)
   enzyme: UDP-3-O-(3-hydroxymyristoyl)glucosamine N-acyltransferase, encoded by lpxD (b0179); inhibited by a holo-[acyl-carrier protein], Ca2+, Mg2+; Km an (3R)-3-hydroxymyristoyl-[acp] 12 µM, UDP-3-O-(3-hydroxymyristoyl)-α-D-glucosamine 4 µM, an (3R)-3-hydroxymyristoyl-[acp] 3.2 µM, UDP-3-O-(3-hydroxymyristoyl)-α-D-glucosamine 2.5 µM, UDP-3-O-(3-hydroxymyristoyl)-α-D-glucosamine 1.3 µM, an (3R)-3-hydroxymyristoyl-[acp] 1.9 µM; kcat UDP-3-O-(3-hydroxymyristoyl)-α-D-glucosamine 3 /s, UDP-3-O-(3-hydroxymyristoyl)-α-D-glucosamine 23 /s; evidence: experimental, PMID 3905795, 8366125, 18422345, 22381368
4. H2O + UDP-2-N,3-O-bis[(3R)-3-hydroxytetradecanoyl]-α-D-glucosamine => 2 H+ + 2,3-bis[(3R)-3-hydroxymyristoyl]-α-D-glucosaminyl 1-phosphate + UMP (EC 3.6.1.54; LIPIDXSYNTHESIS-RXN)
   enzyme: UDP-2,3-diacylglucosamine diphosphatase, encoded by lpxH (b0524); cofactors: Mn2+; inhibited by 1-(5-((4-(3-(trifluoromethyl) phenyl)piperazin-1-yl) sulfonyl) indolin-1-yl) ethan-1-one; Km UDP-2-N,3-O-bis[(3R)-3-hydroxytetradecanoyl]-α-D-glucosamine 61.7 µM; evidence: experimental, PMID 12000770, 29626094
5. 2,3-bis[(3R)-3-hydroxymyristoyl]-α-D-glucosaminyl 1-phosphate + UDP-2-N,3-O-bis[(3R)-3-hydroxytetradecanoyl]-α-D-glucosamine => H+ + lipid A disaccharide + UDP (EC 2.4.1.182; LIPIDADISACCHARIDESYNTH-RXN)
   enzyme: lipid A disaccharide synthase, encoded by lpxB (b0182); Km UDP-2-N,3-O-bis[(3R)-3-hydroxytetradecanoyl]-α-D-glucosamine 287 µM, UDP-2-N,3-O-bis[(3R)-3-hydroxytetradecanoyl]-α-D-glucosamine 114 µM, 2,3-bis[(3R)-3-hydroxymyristoyl]-α-D-glucosaminyl 1-phosphate 266 µM, 2,3-bis[(3R)-3-hydroxymyristoyl]-α-D-glucosaminyl 1-phosphate 381 µM; evidence: experimental, PMID 6345522, 3049593, 19883124, 6370995, 3531165
6. lipid A disaccharide + ATP => H+ + lipid IVA + ADP (EC 2.7.1.130; TETRAACYLDISACC4KIN-RXN)
   enzyme: tetraacyldisaccharide 4'-kinase, encoded by lpxK (b0915); cofactors: Mg2+; activated by a cardiolipin; evidence: experimental, PMID 9268317, 9575203, 3027079

Genes (7): lpxA, lpxC, lpxD, lpxH, lpxB, lpxK, acpP

Identifier: NAGLIPASYN-PWY
Synonyms: lipid-A-precursor biosynthesis (E. coli)
Pathway class: Lipid IVA Biosynthesis
Part of: superpathway of Kdo2-lipid A biosynthesis; superpathway of (Kdo)2-lipid A biosynthesis
Linked pathways: UDP-N-acetyl-α-D-glucosamine -> UDP-N-acetyl-D-glucosamine biosynthesis I; an (3R)-3-hydroxymyristoyl-[acp] -> palmitate biosynthesis II (type II fatty acid synthase); lipid IVA -> Kdo transfer to lipid IVA (E. coli)
Evidence: experimental
References: PMID 21106097, 30735516, 12045108

Summary:
Lipopolysaccharide (LPS), a major outer membrane component, is composed of three domains: Lipid A, the core, which is an oligosaccharide consisting of an inner and outer region; and a distal repeating unit known as O-antigen. Lipid A is a β-1,6-linked glucosamine disaccharide. Attached to this is the inner core containing at least two 3-deoxy-D-manno-octulosonate units followed by two units of heptose. The outer core region and the O-antigen are attached to one of the heptose units. 

This pathway includes the steps that lie between UDP-N-acetylglucosamine and the immediate lipid A precursor.

A quantitative model of the enzymatic steps in this pathway has been built [PMID 25919634].
